Pathway: lipid IV(A) biosynthesis
Organism: Bordetella parapertussis (strain 12822 / ATCC BAA-587 / NCTC 13253)

Class: Glycolipid biosynthesis

Sub-pathway: lipid IV(A) from (3R)-3-hydroxytetradecanoyl-[acyl-carrier-protein] and UDP-N-acetyl-alpha-D-glucosamine
Step 2 of 6: UDP-3-O-acyl-N-acetylglucosamine deacetylase, gene lpxC (BPP3746), UniProt Q7W4C0, EC 3.5.1.108
  a UDP-3-O-[(3R)-3-hydroxyacyl]-N-acetyl-alpha-D-glucosamine + H2O = a UDP-3-O-[(3R)-3-hydroxyacyl]-alpha-D-glucosamine + acetate [RHEA:67816]
  Cofactors: Zn(2+)
  Function: Catalyzes the hydrolysis of UDP-3-O-myristoyl-N-acetylglucosamine to form UDP-3-O-myristoylglucosamine and acetate, the committed step in lipid A biosynthesis.
  Evidence for the pathway: by sequence model
Step 4 of 6: UDP-2,3-diacylglucosamine hydrolase, gene lpxH (BPP2280), UniProt Q7W865, EC 3.6.1.54
  UDP-2-N,3-O-bis[(3R)-3-hydroxytetradecanoyl]-alpha-D-glucosamine + H2O = 2-N,3-O-bis[(3R)-3-hydroxytetradecanoyl]-alpha-D-glucosaminyl 1-phosphate + UMP + 2 H(+) [RHEA:25213]
  Cofactors: Mn(2+)
  Location: Cell inner membrane; Peripheral membrane protein; Cytoplasmic side
  Function: Hydrolyzes the pyrophosphate bond of UDP-2,3-diacylglucosamine to yield 2,3-diacylglucosamine 1-phosphate (lipid X) and UMP by catalyzing the attack of water at the alpha-P atom. Involved in the biosynthesis of lipid A, a phosphorylated glycolipid that anchors the lipopolysaccharide to the outer membrane of the cell.
  Evidence for the pathway: by sequence model
Step 6 of 6: Tetraacyldisaccharide 4'-kinase, gene lpxK (BPP2563), UniProt Q7W7F7, EC 2.7.1.130
  a lipid A disaccharide + ATP = a lipid IVA + ADP + H(+) [RHEA:67840]
  Evidence for the pathway: by sequence model
